Organism: Escherichia coli K-12 MG1655
Source: RegulonDB 14.5
Location: 260388-262756, forward strand
Promoter sequences: the transcription start is the capital letter

Genes in order:
1. proB (b0242): glutamate 5-kinase
2. proA (b0243): glutamate-5-semialdehyde dehydrogenase

Transcription units:
- proB, proA. Unrated evidence, PMID 6089111.

Operon: proBA
